Pathway figure: Schematic presentation of the proposed phenylacetic acid (PAA) degradation pathway and l-Phg biosynthetic pathway
Paper: Involvement of the TetR-Type Regulator PaaR in the Regulation of Pristinamycin I Biosynthesis through an Effect on Precursor Supply in Streptomyces pristinaespiralis. Yawei Zhao, et al. J Bacteriol. 2015 Jun;197(12):2062-2071. PMC4438209, F1
Text mining of the figure suggests these Homo sapiens genes: RING1

Caption: Schematic presentation of the proposed phenylacetic acid (PAA) degradation pathway and l-Phg biosynthetic pathway. The PAA degradation pathway and l-Phg biosynthetic pathway are indicated by blue and red arrows, respectively. PglA, hydroxyacyl-dehydrogenase; PglB, pyruvate dehydrogenase E1 component α-subunit; PglC, pyruvate dehydrogenase E1 component β-subunit; PglD, thioesterase type II; PglE, phenylglycine aminotransferase; SnbE, pristinamycin I (PI) synthase 3 and 4; PaaABCDE, ring 1,2-phenylacetyl-CoA epoxidase subunits; PaaF, 2,3-dehydroadipyl-CoA hydratase; PaaG, ring 1,2-epoxyphenylacetyl-CoA isomerase, oxepin-CoA forming; PaaH, 3-hydroxyadipyl-CoA dehydrogenase; PaaJ, 3-oxoadipyl-CoA/3-oxo-5,6-dehydrosuberyl-CoA thiolase; PaaK, phenylacetyl-CoA ligase; PaaZ, fused oxepin-CoA hydrolase–3-oxo-5,6-dehydrosuberyl-CoA semialdehyde dehydrogenase.
